Ortholog: interleukin 17D
KEGG ortholog K05492
Symbol: IL17D, IL27

## Pathways
  Cytokine-cytokine receptor interaction (map04060)
  C-type lectin receptor signaling pathway (map04625)
  IL-17 signaling pathway (map04657)

## Functional classification
  KEGG Orthology (KO) > Brite Hierarchies > Protein families: signaling and cellular processes > Cytokines and neuropeptides
  Cytokines and neuropeptides > Cytokines > Interleukins

## Genes in model organisms
  Homo sapiens (human): IL17D
  Mus musculus (house mouse): Il17d
  Rattus norvegicus (rat): Il17d
  Danio rerio (zebrafish): il17d

## References
  Starnes T et al. Cutting edge: IL-17D, a novel member of the IL-17 family, stimulates cytokine production and inhibits hemopoiesis. J Immunol 169:642-6 (2002) doi:10.4049/jimmunol.169.2.642
